2-epi-Streptamine
KEGG compound C17574

## Properties
- Formula: C6H14N2O4
- Exact mass: 178.0954
- Mol weight: 178.1864

## Cross-references
- PubChem: 96023919
- ChEBI: 81194
- NIKKAJI: J640.682C
